Pathway figure: Mechanisms by which alteration of normal miRNA profiles can occur, leading to aberrant miRNA profiles in childhood solid tumours
Paper: MicroRNA expression patterns and signalling pathways in the development and progression of childhood solid tumours. Anna L. Leichter, et al. Mol Cancer. 2017;16:15. PMC5248531, Fig. 2
Candidate Homo sapiens genes, from OCR of the figure and alias matching: MIR492, MYC, DROSHA, DGCR8, RAN, XPO5, TARBP2, DICER1

Caption: The mechanisms by which alteration of normal miRNA profiles can occur, leading to aberrant miRNA profiles in childhood solid tumours. Examples of aberrant expression and disrupted miRNA biogenesis are illustrated and are supported by validation in the literature. a Disruptions to miRNA genes, resulting in upregulation of oncogenic miRNAs or downregulation, or complete loss of expression (tumour suppressor miRNAs). b Components of the miRNA biogenesis pathway that can be altered, affecting production of mature functioning miRNAs. c Events which alter the target mRNA and affect the ability of the mature miRNA to bind
